Organism: Homo sapiens
Source: CORUM
Purification: anti bait coimmunoprecipitation; cosedimentation through density gradient
Reference: PMID 16391231

Subunits (6):
- BACH1 (BTB domain and CNC homolog 1): Transcription regulator protein BACH1
- BARD1 (BRCA1 associated RING domain 1): BRCA1-associated RING domain protein 1
- BRCA1 (BRCA1 DNA repair associated): Breast cancer type 1 susceptibility protein
- MLH1 (mutL homolog 1): DNA mismatch repair protein Mlh1
- MSH6 (mutS homolog 6): DNA mismatch repair protein Msh6
- TOPBP1 (DNA topoisomerase II binding protein 1): DNA topoisomerase 2-binding protein 1

Complex: BRCA1-BARD1-BACH1-DNA damage complex I
This complex occurs after exposure to UV irradiation. BRCA1-BARD1-BACH1 complex is required for post-damage interaction with TOPBP1.
Functions: cell cycle checkpoint signaling; nucleus; DNA replication; DNA repair; DNA damage response
Disease: BRCA1 is involved in breast cancer.
